neopullulanase (EC 3.2.1.135): catalytic mechanism

Neopullulanase is a member of the glycoside hydrolase family 13 (GH13) and is one of the family enzymes with a unique substrate specificity that hydrolyses pullulan to produce panose, maltose and glucose in a final molar ratio of 3:1:1. This enzyme hydrolyses alpha-1,4 and alpha-1,6-glucosidic linkages, and catalyses transglycosylation reactions to form both alpha-1,4 and alpha-1,6-glucosidic bonds. Neopullulanase (EC 3.2.1.135) is a special glycoside hydrolase that is able to catalyse several biochemical reactions, such as the hydrolysis of both alpha-1,4- and alpha-1,6-glucosidic linkages and their formation by transglycosylation. Neopullulanase is, in fact, nearly indistinguishable from the two closely related enzyme specificities, maltogenic amylase (EC 3.2.1.133) and cyclomaltodextrinase (EC 3.2.1.54). The three groups of enzymes contain ∼130 residues at the N terminus that are absent in the smaller alpha-amylases. They are known to bind Ca, but it is remote from the active site and not involved in the mechanism.
Reference protein: Neopullulanase 2, tvaII (Q08751) of Thermoactinomyces vulgaris
Reaction: pullulan (CHEBI:27941) + water (CHEBI:15377) => panose (CHEBI:7912) + pullulan (CHEBI:27941)

Catalytic residues:
- Asp325 (Asp325 in PDB 1bvz chain A, CATH 3.20.20.80): covalent catalysis
- Glu354 (Glu354 in PDB 1bvz chain A, CATH 3.20.20.80): proton shuttle (general acid/base)
- Asp421 (Asp421 in PDB 1bvz chain A, CATH 3.20.20.80): transition state stabiliser

Mechanism proposal 1 (rating 3 of 3): Has a very similar mechanism to other alpha-amylases: Asp325 acts as a nucleophile, whereas Glu354 acts as an acid-base. Asp421 stabilises the transition state. Glu354 initiates the reaction by protonating O4 atom, giving an oxocarbonium ion-like transition state. Asp325 makes a nucleophilic attack on the C1 atom to form glycosyl-enzyme intermediate. Glu354 acts as a general base to activate a water. The activated water attacks on the intermediate to complete the hydrolysis.
Step 1. 
References: Crystal Structures and Structural Comparison of Thermoactinomyces vulgaris R-47 α-Amylase 1 (TVAI) at 1.6Å Resolution and α-Amylase 2 (TVAII) at 2.3Å Resolution (PMID:12051850); doi:10.1016/s0022-2836(02)01402-x; Identification of the sequence motif of glycoside hydrolase 13 family members. (PMID:21544166); Cyclomaltodextrinase, Neopullulanase, and Maltogenic Amylase Are Nearly Indistinguishable from Each Other (PMID:11923309); doi:10.1016/s0167-4838(00)00041-8; doi:10.1016/s0167-4838(00)00302-2; Complex Structures of Thermoactinomyces vulgaris R-47 -Amylase 2 with Acarbose and Cyclodextrins Demonstrate the Multiple Substrate Recognition Mechanism (PMID:15138257)
